L-methionine biosynthesis via de novo pathway in Thermoplasma acidophilum (strain ATCC 25905 / DSM 1728 / JCM 9062 / NBRC 15155 / AMRC-C165)

Class: Amino-acid biosynthesis

Member: Methionine synthase, gene metE (Ta0977), UniProt P57704, EC 2.1.1.-
  Cofactors: Zn(2+)
  Function: Catalyzes the transfer of a methyl group to L-homocysteine resulting in methionine formation. The physiological methyl donor is unknown.
  Evidence for the pathway: by sequence model
